Olfr569 (MGI:MGI:3030403)
GO-CAM causal activity model. Organism: Mus musculus.

Annotated activities:
- Or52r1 acts causally upstream of or within sensory perception of smell [sequence alignment: PMID 14611657]
- Or52r1 acts causally upstream of or within G protein-coupled receptor signaling pathway [sequence alignment: PMID 14611657]
- Or52r1 has olfactory receptor activity [sequence alignment: PMID 14611657]
Other statements:
- Or52r1 (located in membrane) [sequence alignment: PMID 14611657]